# fadK, short chain acyl-CoA synthetase, anaerobic (Escherichia coli K-12)

Lipid-related gene in the LIPID MAPS Proteome Database (LMP007696). Gene ID 946213. UniProt P38135.

Synonyms: ECK1699; JW5910; ydiD
Summary: AFMB Structural Genomics target Number 54 (http://afmb.cnrs-mrs.fr/article171.html). [More information is available at EcoGene: EG12357]. FadK is an acyl-CoA synthetase that is primarily active on short chain fatty acids and acts in anaerobic -oxidation of fatty acids . [More information is available at EcoCyc: EG12357].
Catalytic Activity: ATP + a short-chain carboxylic acid + CoA = AMP + diphosphate + an acyl-CoA.
Function: Catalyzes the esterification, concomitant with transport, of exogenous fatty acids into metabolically active CoA thioesters for subsequent degradation or incorporation into phospholipids. It has a low activity on medium or long chain fatty acids and is maximally active on C6 and C8 substrates.
Induction: Expression independent of FadR. The levels of expression vary with the terminal electron acceptor (nitrate, fumarate). FadK is not expressed under aerobic growth conditions and it could functionally replace FadD under anaerobic conditions.
Similarity: Belongs to the ATP-dependent AMP-binding enzyme family. {ECO:0000305}.
Subcellular Location: Membrane; Peripheral membrane protein. Note=Partially membrane-associated.
Subunit: Homodimer. {ECO:0000250}.
BioCyc pathways: fatty acid beta-oxidation I
GO function: ATP binding (IEA); medium-chain fatty acid-CoA ligase activity (IDA)
GO process: fatty acid oxidation (IGI)
GO component: membrane (IEA)
Domains: AMP-binding enzyme C-terminal domain; AMP-binding, conserved site; AMP-dependent synthetase/ligase